An enzyme

## Reactions in KEGG
* Pulegone + [Reduced NADPH---hemoprotein reductase] + Oxygen <=> (+)-Menthofuran + [Oxidized NADPH---hemoprotein reductase] + 2 H2O (R08923)

The enzyme described above: Transferred to 1.14.14.143
EC 1.14.13.104
Class: Oxidoreductases > Acting on paired donors, with incorporation or reduction of molecular oxygen > With NADH or NADPH as one donor, and incorporation of one atom of oxygen into the other donor

## Comment
* Transferred entry: (+)-menthofuran synthase. Now EC 1.14.14.143, (+)-menthofuran synthase

## History
* EC 1.14.13.104 created 2008, deleted 2018
